Pathway figure: Hypothesized transformation pathway of RB19 by Il-DyP4
Paper: Unveiling the mechanism of dye-decolorizing peroxidase (DyP): unique anthraquinone-directed catalysis exposes a dual-function peroxidase. Peilin Lin, et al. Appl Environ Microbiol. 2026 May;92(5). PMC13188919, F5

Caption: Hypothesized transformation pathway of RB19 by Il-DyP4. Reaction mixtures (15 mL) contained 0.1 mM RB19, 0.5 μg/mL enzyme, and 0.1 mM H2O2 in 10 mM sodium tartrate buffer (pH 3.5). After the reaction proceeded for 5 min at 35℃, freeze-drying was conducted for dehydration, then 1 mL of water was added for redissolution and centrifugation. The resulting supernatant was used for LC–MS analysis
